Organism: Acidovorax avenae subsp. citrulli AAC00-1
Source: RegPrecise 3
Regulator type: Transcription factor
Regulation mode: repressor
Size: 2 genes in 1 operons
Method: comparative genomics reconstruction; positions are relative to the first gene's start codon

Regulated operons:
Operon nrdA-nrdB
  Sites: ACACTACATGTAGTGC at -128 (score 5.8); CCACTACCTATAGCGT at -96 (score 5)
  nrdA (Aave_0864): Ribonucleotide reductase of class Ia (aerobic), alpha subunit (EC 1.17.4.1)
  nrdB (Aave_0863): Ribonucleotide reductase of class Ia (aerobic), beta subunit (EC 1.17.4.1)

Regulon: NrdR regulon
Biological process: Deoxyribonucleotide biosynthesis
Effector: Deoxyribonucleotides
Regulator family: NrdR
Regulator locus tag: Aave_2993
Regulog: NrdR - Comamonadaceae
